Reactions of EC class 3.1.99 outside named pathways (BKMS-react)

1. DNA = fragments of DNA
   enzyme: DNase xthA (EC 3.1.99.B4)
   note: natural substrates, generic, nucleotide, protein
   ids: BRENDA BS363438